Reaction: (2E,6E)-farnesyl-diphosphate diphosphate-lyase (beta-eudesmol-forming)
KEGG reaction R09526

Equation
trans,trans-Farnesyl diphosphate + H2O <=> beta-Eudesmol + Diphosphate

Compounds
- H2O (C00001, H2O)
- Diphosphate (C00013, H4P2O7)
- trans,trans-Farnesyl diphosphate (C00448, C15H28O7P2)
- beta-Eudesmol (C09664, C15H26O)

Substrate-product pairs
- trans,trans-Farnesyl diphosphate / beta-Eudesmol (RC02558)

Enzymes
- beta-eudesmol synthase (EC 4.2.3.68)

Comment
- beta-eudesmol synthase

Cross-references
- RHEA: 29498
